SynGO synapse annotation of Shisa6
GO-CAM causal activity model. Organism: Mus musculus.
Rationale: Figure 2 a) triple-immunofluorescence staining of cultured Shisa6 KO for Flag-Shisa6, Gria2, Dlg4 shows Shisa6 co-localizes with AMPARs and PSD-95 at postsynaptic sites d) biochemical fractionation shows Shisa6 is enriched in PSD e,f) IP+WB shows co-immunoprecipitation of AMPAR and Shisa6 Figure 3 further supportes postsynaptic localization by demonstrating Shisa6-Dlg4 interaction. "integral component" based on the protein's transmembrane domain. Experimental description: IPs from Figure 2 were performed on mice; "Precipitation of protein complexes from mouse hippocampus" immunofluorescence imaging in Figure 2 and FRET assay of Figure 3 was performed on rat cultures; "Hippocampal neurons derived from 18-day-old rat embryos of either sex were cultured following the Banker protocol" 24/01/2018 Pim - The neurons in Fig.2 are mouse neurons expressing a mouse protein: "Triple-immunofluorescence staining of a cultured Shisa6 KO neuron (DIV16), expressing inducible Flag-tagged Shisa6 for 18 h, ..." - Tissue prep in Fig.2 is mouse species: "... insoluble fraction) of mature mouse hippocampus reveals an enrichment of Shisa6 in the PSD t..." - Over-expressed Shisa6 is of mouse species: "The full-length coding DNA for exon3-containing mouse Shisa6 was obtained from Genscript as a pENTR4 construct ("

Annotated activities:
1. activity of Shisa6 [cell fractionation, cell-based assay, confocal microscopy, direct assay, immunodetection assay, over expression analysis, qualitative western immunoblotting: PMID 26931375]
   occurs in: postsynaptic density membrane (part of glutamatergic synapse (part of hippocampal formation)) [PMID 26931375]

Gene products: Shisa6